OptFlux repository model iLC915: Butanoate metabolism
Organism: Komagataella phaffii GS115
1 reaction.

- ATP_C10H16N5O13P3 + CoA_C21H36N7O16P3S + Acetoacetate_C4H6O3 <=> Acetoacetyl-CoA_C25H40N7O18P3S + Diphosphate_P2H4O7 + AMP_C10H14N5O7P in the mitochondria. Acetoacetate:CoA ligase (AMP-forming), no gene assigned.